Ortholog: interleukin-18-binding protein
KEGG ortholog K25565
Symbol: IL18BP

Diseases
Interleukin-18 binding protein deficiency (H02591)

Functional classification
KEGG Orthology (KO) > Not Included in Pathway or Brite > Unclassified: signaling and cellular processes > Signaling proteins

Genes in model organisms
Homo sapiens (human): IL18BP
Mus musculus (house mouse): Il18bp
Rattus norvegicus (rat): Il18bp

Cross-references
GO: 0042007

References
Novick D et al. Interleukin-18 binding protein: a novel modulator of the Th1 cytokine response. Immunity 10:127-36 (1999) PMID:10023777
